Curated chemical-gene interactions, Comparative Toxicogenomics Database
Organism: Rattus norvegicus

The compound results in decreased activity of protein:
- Txnrd1 (PMID 16510263)
- Txnrd2 (PMID 15458826)

Compound: Gold Sodium Thiomalate (MeSH D006052)
